St6galnac5 (Alpha-N-acetylgalactosaminide alpha-2,6-sialyltransferase 5, Q9QYJ1), Mus musculus

Lipid metabolism enzyme curated in SwissLipids (SLP:000000784). Curated reactions: 2.

- Ganglioside GM1b (d18:1) + CMP-N-acetyl-beta-neuraminate => Ganglioside GD1a alpha (d18:1) + CMP(2-) + H+ [RHEA:41969]
- alpha-N-acetylneuraminosyl-(2->3)-beta-D-galactosyl-(1->3)-N-acetyl-beta-D-galactosaminyl-(1->4)-beta-D-galactosyl-(1->4)-beta-D-glucosyl-(11')-ceramide + CMP-N-acetyl-beta-neuraminate => CMP(2-) + alpha-N-acetylneuraminosyl-(2->3)-beta-D-galactosyl-(1->3)-[alpha-N-acetylneuraminosyl-(2->6)]-N-acetyl-beta-D-galactosaminyl-(1->4)-beta-D-galactosyl-(1->4)-beta-D-glucosyl-(11')-ceramide + H+ [RHEA:48317]